Biomaterials Regulate Mechanosensors YAP/TAZ in Stem Cell Growth and Differentiation
Biomaterials Regulate Mechanosensors YAP/TAZ in Stem Cell Growth and Differentiation. Jasmeet Kaur Virdi, et al. Tissue Eng Regen Med. 2021 Apr;18(2):199-215. PMC8012461, F2

The Mammalian Core Hippo Signaling pathway. A When Hippo pathway is ON, YAP and TAZ are cytoplasmic and do not bind to TEAD (DNA binding transcriptional factor). Upstream signals from various cell surface receptors such as GPCR, WNT, TAO Kinases, tight junction (TJ), adhesion junctions (AJ) or mechanical forces (soft substrate, high cell density, small surface area for adhesion etc.) initiates a cascade of phosphorylation reactions of core Hippo pathway proteins. These signals and scaffold protein SAV1 phosphorylate MST1/2. LATS1/2 is phosphorylated by MST1/2 and MAP4K, facilitated by MOB1 and NF2 (also known as Merlin), which subsequently phosphorylates YAP/TAZ at various serine residues (refer Fig. ). After phosphorylation by LATS1/2-MOB1, YAP/TAZ either binds to 14-3-3 protein resulting in its cytoplasmic retention or binds to angiomotin (AMOT), casein kinase 1 isoform epsilon and delta (CSNK1E/D), β-transducing repeat-containing protein (BTRC), glycogen synthase kinase 3 Beta (GSK3B) or catenin beta (CTNNB) resulting in ubiquitylation and proteasomal-mediated degradation. YAP/TAZ cannot shuttle into the nucleus and bind to one of its DNA binding transcription factors such as TEAD when Hippo pathway is ON. B When Hippo pathway is OFF i.e. in absence of upstream signaling, MST1/2 and LATS1/2 are unphosphorylated and inactive. Unphosphorylated YAP/TAZ is active and is free to move into the nucleus, bind to transcriptional factors, such as TEAD, TP73, ERBB4, EGR1, TBX5, SMAD, or RUNX, and depending upon the binding partner promote specific gene expression

Possible Homo sapiens genes, matched automatically to the figure's text: MST1, RHO, NF2, LATS1, LATS2, AMOT, CTNNA1, GSK3B, CSNK1E, BTRC, ERBB4, TP73, EGR1, TBX5, AREG, ITGB2, MYC, VIM, GLI2
